Curated chemical-gene interactions, Comparative Toxicogenomics Database
Organism: Homo sapiens

The compound results in increased expression of mRNA:
- CXCL8, TNF (PMID 28865757)

Compound: liposomal amphotericin B (MeSH C068538)
